MPT-Synthases (cpd27484) in ModelSEED biochemistry

MetaCyc MPT-Synthases

Formed in:
- H2O + Precursor Z + 2 Thiocarboxylated-MPT-synthases <=> Molybdopterin + 2 MPT-Synthases (rxn24830, EC 2.8.1.12)
Consumed in:
- ATP + MPT-Synthases <=> PPi + Carboxyadenylated-MPT-synthases (rxn21729, EC 2.7.7.80)